Calcimycin (part 3 of 3)
Homo sapiens, Comparative Toxicogenomics Database, MeSH D000001

- [ferrous sulfate analog results in increased abundance of Iron] promotes the reaction [Benzo(a)pyrene inhibits the reaction [Calcimycin results in increased apoptotic process]], in Bronchi, Epithelial Cells, Cell Line (PMID 26419736)
- Glutathione promotes the reaction [[Air Pollutants results in increased abundance of Particulate Matter] inhibits the reaction [Calcimycin results in increased apoptotic process]], in Bronchi, Epithelial Cells, Cell Line (PMID 26419736)
- Hydrogen Peroxide affects the reaction [Calcimycin results in increased apoptotic process], in Bronchi, Epithelial Cells, Cell Line (PMID 26419736)
- [manganese chloride results in increased abundance of Manganese] inhibits the reaction [Calcimycin results in increased apoptotic process], in Bronchi, Epithelial Cells, Cell Line (PMID 26419736)
- manganese(III)-tetrakis(4-benzoic acid)porphyrin promotes the reaction [[Air Pollutants results in increased abundance of Particulate Matter] inhibits the reaction [Calcimycin results in increased apoptotic process]], in Bronchi, Epithelial Cells, Cell Line (PMID 26419736)
- NFE2L2 protein affects the reaction [[Air Pollutants results in increased abundance of Particulate Matter] inhibits the reaction [Calcimycin results in increased apoptotic process]], in Bronchi, Epithelial Cells, Cell Line (PMID 26419736)
- [Particulate Matter results in increased abundance of Iron] inhibits the reaction [Calcimycin results in increased apoptotic process], in Bronchi, Epithelial Cells, Cell Line (PMID 26419736)
- [PTPRC protein affects the susceptibility to Calcimycin] which affects apoptotic process, in T-Lymphocytes, Cell Line, Tumor (PMID 25410152)
- [PTPRC protein affects the susceptibility to Calcimycin] which affects apoptotic process, in Jurkat Cells (PMID 25410152)
- [Tetradecanoylphorbol Acetate co-treated with Calcimycin] inhibits the reaction [semaglutide inhibits the reaction [Lipopolysaccharides results in increased apoptotic process]], in Pulmonary Artery, Endothelial Cells (PMID 36075570)
- Oils, Volatile inhibits the reaction [[Tetradecanoylphorbol Acetate co-treated with Calcimycin] results in increased calcineurin-NFAT signaling cascade], in Jurkat Cells (PMID 23941771)
- Plant Oils inhibits the reaction [[Tetradecanoylphorbol Acetate co-treated with Calcimycin] results in increased calcineurin-NFAT signaling cascade], in Jurkat Cells (PMID 23941771)
- [Tetradecanoylphorbol Acetate co-treated with Calcimycin] results in increased calcineurin-NFAT signaling cascade, in Jurkat Cells (PMID 23941771)
- Calcimycin affects calcium ion homeostasis, in Erythrocytes (PMID 27771709)
- Calcimycin results in increased calcium ion import across plasma membrane, in Neutrophils, Cells, Cultured (PMID 8549643)
- Calcimycin results in increased calcium ion import across plasma membrane, in Erythrocytes (PMID 27771709)
- Egtazic Acid inhibits the reaction [Calcimycin results in increased calcium ion import across plasma membrane], in Neutrophils, Cells, Cultured (PMID 8549643)
- tolfenamic acid inhibits the reaction [Calcimycin results in increased calcium ion import across plasma membrane], in Neutrophils, Cells, Cultured (PMID 8549643)
- Calcimycin results in increased cell death, in T-Lymphocytes, Cell Line, Tumor (PMID 25410152)
- Calcimycin results in increased cell death, in Blood Platelets (PMID 30461186)
- [bryostatin 1 co-treated with Calcimycin] results in increased cell differentiation, in HL-60 Cells (PMID 8892972)
- Calcimycin results in decreased cell population proliferation, in Cell Line, Tumor (PMID 25232110)
- 1,2-bis(2-aminophenoxy)ethane N,N,N',N'-tetraacetic acid acetoxymethyl ester inhibits the reaction [[Tetradecanoylphorbol Acetate co-treated with Calcimycin] affects cellular calcium ion homeostasis], in Mast Cells, Cell Line (PMID 27553716)
- atractylon inhibits the reaction [[Tetradecanoylphorbol Acetate co-treated with Calcimycin] affects cellular calcium ion homeostasis], in Mast Cells, Cell Line (PMID 27553716)
- Calcimycin affects cellular calcium ion homeostasis, in Blood Platelets (PMID 30461186)
- Calcimycin affects cellular calcium ion homeostasis, in Blood Platelets, Intracellular Space (PMID 33662508)
- galangin inhibits the reaction [[Tetradecanoylphorbol Acetate co-treated with Calcimycin] affects cellular calcium ion homeostasis], in Mast Cells, Cell Line (PMID 23535185)
- Ketotifen inhibits the reaction [[Tetradecanoylphorbol Acetate co-treated with Calcimycin] affects cellular calcium ion homeostasis], in Mast Cells, Cell Line (PMID 27553716)
- pyeongwee-san extract inhibits the reaction [[Tetradecanoylphorbol Acetate co-treated with Calcimycin] affects cellular calcium ion homeostasis], in Mast Cells, Cell Line (PMID 27553716)
- [Tetradecanoylphorbol Acetate co-treated with Calcimycin] affects cellular calcium ion homeostasis, in Mast Cells, Cell Line (PMID 23535185, 27553716)
- Calcimycin results in decreased cellular metabolic process, in Blood Platelets (PMID 33662508)
- [Tetradecanoylphorbol Acetate co-treated with Calcimycin] inhibits the reaction [semaglutide inhibits the reaction [Lipopolysaccharides results in decreased cellular metabolic process]], in Pulmonary Artery, Endothelial Cells (PMID 36075570)
- Calcimycin results in increased cellular respiration, in Quadriceps Muscle (PMID 7803452)
- Calcimycin affects cellular response to stress, in Skin, Cell Line, Tumor (PMID 3093479)
- Oils, Volatile inhibits the reaction [[Tetradecanoylphorbol Acetate co-treated with Calcimycin] results in increased ERK1 and ERK2 cascade], in Jurkat Cells (PMID 23941771)
- Plant Oils inhibits the reaction [[Tetradecanoylphorbol Acetate co-treated with Calcimycin] results in increased ERK1 and ERK2 cascade], in Jurkat Cells (PMID 23941771)
- [Tetradecanoylphorbol Acetate co-treated with Calcimycin] results in increased ERK1 and ERK2 cascade, in Jurkat Cells (PMID 23941771)
- [Air Pollutants results in increased abundance of Particulate Matter] inhibits the reaction [Calcimycin results in decreased glutathione biosynthetic process], in Bronchi, Epithelial Cells, Cell Line (PMID 26419736)
- Calcimycin results in decreased glutathione biosynthetic process, in Bronchi, Epithelial Cells, Cell Line (PMID 26419736)
- [Particulate Matter results in increased abundance of Iron] inhibits the reaction [Calcimycin results in decreased glutathione biosynthetic process], in Bronchi, Epithelial Cells, Cell Line (PMID 26419736)
- fulvic acid inhibits the reaction [[Tetradecanoylphorbol Acetate co-treated with Calcimycin] results in increased histamine secretion by basophil], in Basophils, Cell Line, Tumor (PMID 21331654)
- [Tetradecanoylphorbol Acetate co-treated with Calcimycin] results in increased histamine secretion by basophil, in Basophils, Cell Line, Tumor (PMID 21331654)
- 3'(R)-O-beta-D-glucopyranosyl-3',4'-dihydroxanthyletin inhibits the reaction [[Tetradecanoylphorbol Acetate co-treated with Calcimycin] results in increased histamine secretion by mast cell], in Mast Cells, Cell Line (PMID 30496664)
- atractylon inhibits the reaction [[Tetradecanoylphorbol Acetate co-treated with Calcimycin] results in increased histamine secretion by mast cell], in Mast Cells, Cell Line (PMID 27553716)
- fraxetin inhibits the reaction [[Tetradecanoylphorbol Acetate co-treated with Calcimycin] results in increased histamine secretion by mast cell], in Mast Cells, Cell Line (PMID 30496664)
- galangin inhibits the reaction [[Tetradecanoylphorbol Acetate co-treated with Calcimycin] results in increased histamine secretion by mast cell], in Mast Cells, Cell Line (PMID 23535185)
- isopraeroside IV inhibits the reaction [[Tetradecanoylphorbol Acetate co-treated with Calcimycin] results in increased histamine secretion by mast cell], in Mast Cells, Cell Line (PMID 30496664)
- Ketotifen inhibits the reaction [[Tetradecanoylphorbol Acetate co-treated with Calcimycin] results in increased histamine secretion by mast cell], in Mast Cells, Cell Line (PMID 27553716)
- levistolide A inhibits the reaction [[Tetradecanoylphorbol Acetate co-treated with Calcimycin] results in increased histamine secretion by mast cell], in Mast Cells, Cell Line (PMID 30496664)
- marmesinin inhibits the reaction [[Tetradecanoylphorbol Acetate co-treated with Calcimycin] results in increased histamine secretion by mast cell], in Mast Cells, Cell Line (PMID 30496664)
- pyeongwee-san extract inhibits the reaction [[Tetradecanoylphorbol Acetate co-treated with Calcimycin] results in increased histamine secretion by mast cell], in Mast Cells, Cell Line (PMID 27553716)
- [Tetradecanoylphorbol Acetate co-treated with Calcimycin] results in increased histamine secretion by mast cell, in Mast Cells, Cell Line (PMID 23535185, 27553716, 30496664)
- [3-deazaadenosine co-treated with Homocysteine] inhibits the reaction [Calcimycin results in increased histamine secretion mediated by immunoglobulin], in Mast Cells (PMID 6206873)
- Auranofin inhibits the reaction [Calcimycin results in increased histamine secretion mediated by immunoglobulin], in Basophils (PMID 6206106)
- azelastine inhibits the reaction [Calcimycin results in increased histamine secretion mediated by immunoglobulin], in Lung (PMID 2476920)
- Calcimycin results in increased histamine secretion mediated by immunoglobulin, in Lung, Mast Cells (PMID 2408645)
- Calcimycin results in increased histamine secretion mediated by immunoglobulin, in Palatine Tonsil, Mast Cells (PMID 2408645)
- Calcimycin results in increased histamine secretion mediated by immunoglobulin, in Basophils, Cells, Cultured (PMID 6180017)
- Calcimycin results in increased histamine secretion mediated by immunoglobulin, in Leukocytes (PMID 2446520, 6201446, 7893266)
- Calcimycin results in increased histamine secretion mediated by immunoglobulin, in Basophils (PMID 2437919, 2441621, 6206106)
- Calcimycin results in increased histamine secretion mediated by immunoglobulin, in Lung (PMID 2476920)
- Calcimycin results in increased histamine secretion mediated by immunoglobulin, in Mast Cells (PMID 6206873)
- Calcimycin results in increased histamine secretion mediated by immunoglobulin, in Uterus, Mast Cells, Cells, Cultured (PMID 1715365)
- Calcimycin results in increased histamine secretion mediated by immunoglobulin, in Lung, Mast Cells, Cells, Cultured (PMID 2459368)
- Fenoterol inhibits the reaction [Calcimycin results in increased histamine secretion mediated by immunoglobulin], in Leukocytes (PMID 2446520)
- Nicardipine inhibits the reaction [Calcimycin results in increased histamine secretion mediated by immunoglobulin], in Lung, Mast Cells (PMID 2408645)
- Nicardipine inhibits the reaction [Calcimycin results in increased histamine secretion mediated by immunoglobulin], in Palatine Tonsil, Mast Cells (PMID 2408645)
- Nifedipine inhibits the reaction [Calcimycin results in increased histamine secretion mediated by immunoglobulin], in Lung, Mast Cells (PMID 2408645)
- Nifedipine inhibits the reaction [Calcimycin results in increased histamine secretion mediated by immunoglobulin], in Palatine Tonsil, Mast Cells (PMID 2408645)
- Nitrendipine inhibits the reaction [Calcimycin results in increased histamine secretion mediated by immunoglobulin], in Basophils (PMID 2441621)
- Perphenazine inhibits the reaction [Calcimycin results in increased histamine secretion mediated by immunoglobulin], in Basophils (PMID 2437919)
- W 7 inhibits the reaction [Calcimycin results in increased histamine secretion mediated by immunoglobulin], in Basophils (PMID 2437919)
- Oils, Volatile inhibits the reaction [[Tetradecanoylphorbol Acetate co-treated with Calcimycin] results in increased JNK cascade], in Jurkat Cells (PMID 23941771)
- Plant Oils inhibits the reaction [[Tetradecanoylphorbol Acetate co-treated with Calcimycin] results in increased JNK cascade], in Jurkat Cells (PMID 23941771)
- [Tetradecanoylphorbol Acetate co-treated with Calcimycin] results in increased JNK cascade, in Jurkat Cells (PMID 23941771)
- Calcimycin results in decreased leukocyte migration, in Monocytes, Cell Line, Tumor (PMID 23539630)
- 3-(3-tert-butylsulfanyl-1-(4-(6-ethoxypyridin-3-yl)benzyl)-5-(5-methylpyridin-2-ylmethoxy)-1H-indol-2-yl)-2,2-dimethylpropionic acid inhibits the reaction [Calcimycin results in increased leukotriene B4 biosynthetic process], in Blood (PMID 22059882)
- Calcimycin results in increased leukotriene B4 biosynthetic process, in Blood (PMID 22059882)
- [Leukotriene A4 co-treated with Calcimycin] results in increased leukotriene B4 biosynthetic process, in Neutrophils (PMID 18096136)
- Calcimycin results in increased lymphocyte activation, in T-Lymphocytes (PMID 3093070)
- [Tetradecanoylphorbol Acetate co-treated with Calcimycin] results in increased lymphocyte activation, in Blood, Leukocytes, Mononuclear, Cells, Cultured (PMID 1371491)
- Calcimycin results in increased magnesium ion transport, in Blood Platelets, Cells, Cultured (PMID 2125206)
- Calcimycin affects mannosylation, in Skin, Cell Line, Tumor (PMID 3667605)
- [Tetradecanoylphorbol Acetate co-treated with Calcimycin] results in increased mast cell activation, in Mast Cells, Cell Line (PMID 27553716)
- Calcimycin results in increased neutrophil activation, in Neutrophils (PMID 1662474)
- Calcium inhibits the reaction [defibrotide inhibits the reaction [Calcimycin results in increased neutrophil activation]], in Neutrophils (PMID 1662474)
- defibrotide inhibits the reaction [Calcimycin results in increased neutrophil activation], in Neutrophils (PMID 1662474)
- Oils, Volatile inhibits the reaction [[Tetradecanoylphorbol Acetate co-treated with Calcimycin] results in increased NIK/NF-kappaB signaling], in Jurkat Cells (PMID 23941771)
- Plant Oils inhibits the reaction [[Tetradecanoylphorbol Acetate co-treated with Calcimycin] results in increased NIK/NF-kappaB signaling], in Jurkat Cells (PMID 23941771)
- [Tetradecanoylphorbol Acetate co-treated with Calcimycin] results in increased NIK/NF-kappaB signaling, in Jurkat Cells (PMID 23941771)
- Calcimycin affects oligosaccharide-lipid intermediate biosynthetic process, in Skin, Cell Line, Tumor (PMID 3667605)
- Oils, Volatile inhibits the reaction [[Tetradecanoylphorbol Acetate co-treated with Calcimycin] results in increased p38MAPK cascade], in Jurkat Cells (PMID 23941771)
- Plant Oils inhibits the reaction [[Tetradecanoylphorbol Acetate co-treated with Calcimycin] results in increased p38MAPK cascade], in Jurkat Cells (PMID 23941771)
- [Tetradecanoylphorbol Acetate co-treated with Calcimycin] results in increased p38MAPK cascade, in Jurkat Cells (PMID 23941771)
- Calcimycin results in increased plasma membrane phospholipid scrambling, in Erythrocytes (PMID 27771709)
- Charybdotoxin inhibits the reaction [Calcimycin results in increased plasma membrane phospholipid scrambling], in Erythrocytes (PMID 27771709)
- ethanimidothioic acid N-((N-butylthio-N-methylamino)-carbonyloxy)-methylester inhibits the reaction [Calcimycin results in increased plasma membrane phospholipid scrambling], in Erythrocytes (PMID 27771709)
- Potassium Chloride inhibits the reaction [Calcimycin results in increased plasma membrane phospholipid scrambling], in Erythrocytes (PMID 27771709)
- Calcimycin results in increased positive regulation of acrosome reaction, in Spermatozoa (PMID 30009954)
- Calcimycin results in increased positive regulation of apoptotic process, in Blood Platelets (PMID 24466103)
- galangin inhibits the reaction [[Tetradecanoylphorbol Acetate co-treated with Calcimycin] results in increased positive regulation of cytokine production involved in inflammatory response], in Mast Cells, Cell Line (PMID 23535185)
- [Tetradecanoylphorbol Acetate co-treated with Calcimycin] results in increased positive regulation of cytokine production involved in inflammatory response, in Mast Cells, Cell Line (PMID 23535185)
- 1,2-bis(2-aminophenoxy)ethane N,N,N',N'-tetraacetic acid acetoxymethyl ester inhibits the reaction [Calcimycin results in increased positive regulation of cytosolic calcium ion concentration], in Neural Stem Cells, Cell Line, Tumor (PMID 20943775)
- Calcimycin results in increased positive regulation of cytosolic calcium ion concentration, in Neural Stem Cells, Cell Line, Tumor (PMID 20943775)
- geraniol inhibits the reaction [[Tetradecanoylphorbol Acetate co-treated with Calcimycin] results in increased positive regulation of histamine secretion by mast cell], in Mast Cells, Cell Line (PMID 30254419)
- [Tetradecanoylphorbol Acetate co-treated with Calcimycin] results in increased positive regulation of histamine secretion by mast cell, in Mast Cells, Cell Line (PMID 30254419)
- galangin inhibits the reaction [[Tetradecanoylphorbol Acetate co-treated with Calcimycin] affects positive regulation of interleukin-1 beta production], in Mast Cells, Cell Line (PMID 23535185)
- pyrazolanthrone inhibits the reaction [[Tetradecanoylphorbol Acetate co-treated with Calcimycin] affects positive regulation of interleukin-1 beta production], in Mast Cells, Cell Line (PMID 23535185)
- pyrrolidine dithiocarbamic acid inhibits the reaction [[Tetradecanoylphorbol Acetate co-treated with Calcimycin] affects positive regulation of interleukin-1 beta production], in Mast Cells, Cell Line (PMID 23535185)
- SB 203580 inhibits the reaction [[Tetradecanoylphorbol Acetate co-treated with Calcimycin] affects positive regulation of interleukin-1 beta production], in Mast Cells, Cell Line (PMID 23535185)
- [Tetradecanoylphorbol Acetate co-treated with Calcimycin] affects positive regulation of interleukin-1 beta production, in Mast Cells, Cell Line (PMID 23535185)
- galangin inhibits the reaction [[Tetradecanoylphorbol Acetate co-treated with Calcimycin] affects positive regulation of interleukin-6 production], in Mast Cells, Cell Line (PMID 23535185)
- pyrazolanthrone inhibits the reaction [[Tetradecanoylphorbol Acetate co-treated with Calcimycin] affects positive regulation of interleukin-6 production], in Mast Cells, Cell Line (PMID 23535185)
- pyrrolidine dithiocarbamic acid inhibits the reaction [[Tetradecanoylphorbol Acetate co-treated with Calcimycin] affects positive regulation of interleukin-6 production], in Mast Cells, Cell Line (PMID 23535185)
- SB 203580 inhibits the reaction [[Tetradecanoylphorbol Acetate co-treated with Calcimycin] affects positive regulation of interleukin-6 production], in Mast Cells, Cell Line (PMID 23535185)
- [Tetradecanoylphorbol Acetate co-treated with Calcimycin] affects positive regulation of interleukin-6 production, in Mast Cells, Cell Line (PMID 23535185)
- 3,3',4,5'-tetrahydroxystilbene inhibits the reaction [[Tetradecanoylphorbol Acetate co-treated with Calcimycin] affects positive regulation of interleukin-8 production], in Mast Cells, Cell Line (PMID 23426871)
- galangin inhibits the reaction [[Tetradecanoylphorbol Acetate co-treated with Calcimycin] affects positive regulation of interleukin-8 production], in Mast Cells, Cell Line (PMID 23535185)
- pyrazolanthrone inhibits the reaction [[Tetradecanoylphorbol Acetate co-treated with Calcimycin] affects positive regulation of interleukin-8 production], in Mast Cells, Cell Line (PMID 23535185)
- pyrrolidine dithiocarbamic acid inhibits the reaction [[Tetradecanoylphorbol Acetate co-treated with Calcimycin] affects positive regulation of interleukin-8 production], in Mast Cells, Cell Line (PMID 23535185)
- SB 203580 inhibits the reaction [[Tetradecanoylphorbol Acetate co-treated with Calcimycin] affects positive regulation of interleukin-8 production], in Mast Cells, Cell Line (PMID 23535185)
- [Tetradecanoylphorbol Acetate co-treated with Calcimycin] affects positive regulation of interleukin-8 production, in Mast Cells, Cell Line (PMID 23426871, 23535185)
- Calcimycin results in decreased positive regulation of mitochondrial membrane potential, in Blood Platelets (PMID 24466103)
- Calcimycin results in increased positive regulation of neutrophil degranulation, in Neutrophils, Cells, Cultured (PMID 8549643)
- tolfenamic acid inhibits the reaction [Calcimycin results in increased positive regulation of neutrophil degranulation], in Neutrophils, Cells, Cultured (PMID 8549643)
- galangin inhibits the reaction [[Tetradecanoylphorbol Acetate co-treated with Calcimycin] affects positive regulation of NF-kappaB transcription factor activity], in Mast Cells, Cell Line (PMID 23535185)
- [Tetradecanoylphorbol Acetate co-treated with Calcimycin] affects positive regulation of NF-kappaB transcription factor activity, in Mast Cells, Cell Line (PMID 23535185)
- galangin inhibits the reaction [[Tetradecanoylphorbol Acetate co-treated with Calcimycin] affects positive regulation of NIK/NF-kappaB signaling], in Mast Cells, Cell Line (PMID 23535185)
- [Tetradecanoylphorbol Acetate co-treated with Calcimycin] affects positive regulation of NIK/NF-kappaB signaling, in Mast Cells, Cell Line (PMID 23535185)
- geraniol inhibits the reaction [[Tetradecanoylphorbol Acetate co-treated with Calcimycin] results in increased positive regulation of p38MAPK cascade], in Mast Cells, Cell Line (PMID 30254419)
- [Tetradecanoylphorbol Acetate co-treated with Calcimycin] results in increased positive regulation of p38MAPK cascade, in Mast Cells, Cell Line (PMID 30254419)
- geraniol inhibits the reaction [[Tetradecanoylphorbol Acetate co-treated with Calcimycin] results in increased positive regulation of protein import into nucleus], in Mast Cells, Cell Line (PMID 30254419)
- geraniol inhibits the reaction [[[Tetradecanoylphorbol Acetate co-treated with Calcimycin] results in increased positive regulation of protein import into nucleus] which affects the localization of RELA protein], in Mast Cells, Cell Line (PMID 30254419)
- [Tetradecanoylphorbol Acetate co-treated with Calcimycin] results in increased positive regulation of protein import into nucleus, in Mast Cells, Cell Line (PMID 30254419)
- [[Tetradecanoylphorbol Acetate co-treated with Calcimycin] results in increased positive regulation of protein import into nucleus] which affects the localization of RELA protein, in Mast Cells, Cell Line (PMID 30254419)
- [Tetradecanoylphorbol Acetate co-treated with Calcimycin] results in increased positive regulation of protein localization to membrane, in Mast Cells, Cell Line, Tumor (PMID 16532021)
- [[Tetradecanoylphorbol Acetate co-treated with Calcimycin] results in increased positive regulation of protein localization to membrane] which affects the localization of PRKCA protein, in Mast Cells, Cell Line, Tumor (PMID 16532021)
- [[Tetradecanoylphorbol Acetate co-treated with Calcimycin] results in increased positive regulation of protein localization to membrane] which affects the localization of PRKCB protein, in Mast Cells, Cell Line, Tumor (PMID 16532021)
- [[Tetradecanoylphorbol Acetate co-treated with Calcimycin] results in increased positive regulation of protein localization to membrane] which affects the localization of PRKCZ protein, in Mast Cells, Cell Line, Tumor (PMID 16532021)
- Calcimycin results in increased positive regulation of release of sequestered calcium ion into cytosol, in Neutrophils, Cells, Cultured (PMID 8549643)
- Calcimycin results in increased positive regulation of sperm capacitation, in Spermatozoa (PMID 30009954)
- 3,3',4,5'-tetrahydroxystilbene inhibits the reaction [[Tetradecanoylphorbol Acetate co-treated with Calcimycin] affects positive regulation of tumor necrosis factor production], in Mast Cells, Cell Line (PMID 23426871)
- galangin inhibits the reaction [[Tetradecanoylphorbol Acetate co-treated with Calcimycin] affects positive regulation of tumor necrosis factor production], in Mast Cells, Cell Line (PMID 23535185)
- pyrazolanthrone inhibits the reaction [[Tetradecanoylphorbol Acetate co-treated with Calcimycin] affects positive regulation of tumor necrosis factor production], in Mast Cells, Cell Line (PMID 23535185)
- pyrrolidine dithiocarbamic acid inhibits the reaction [[Tetradecanoylphorbol Acetate co-treated with Calcimycin] affects positive regulation of tumor necrosis factor production], in Mast Cells, Cell Line (PMID 23535185)
- SB 203580 inhibits the reaction [[Tetradecanoylphorbol Acetate co-treated with Calcimycin] affects positive regulation of tumor necrosis factor production], in Mast Cells, Cell Line (PMID 23535185)
- [Tetradecanoylphorbol Acetate co-treated with Calcimycin] affects positive regulation of tumor necrosis factor production, in Mast Cells, Cell Line (PMID 23426871, 23535185)
- Oils, Volatile inhibits the reaction [[Tetradecanoylphorbol Acetate co-treated with Calcimycin] results in increased protein phosphorylation], in Jurkat Cells (PMID 23941771)
- Plant Oils inhibits the reaction [[Tetradecanoylphorbol Acetate co-treated with Calcimycin] results in increased protein phosphorylation], in Jurkat Cells (PMID 23941771)
- [Tetradecanoylphorbol Acetate co-treated with Calcimycin] results in increased protein phosphorylation, in Jurkat Cells (PMID 23941771)
- [Tetradecanoylphorbol Acetate co-treated with Calcimycin] affects regulation of ERK1 and ERK2 cascade, in Mast Cells, Cell Line (PMID 23426871)
- 3,3',4,5'-tetrahydroxystilbene inhibits the reaction [[Tetradecanoylphorbol Acetate co-treated with Calcimycin] affects regulation of JNK cascade], in Mast Cells, Cell Line (PMID 23426871)
- [Tetradecanoylphorbol Acetate co-treated with Calcimycin] affects regulation of JNK cascade, in Mast Cells, Cell Line (PMID 23426871)
- 3,3',4,5'-tetrahydroxystilbene inhibits the reaction [[Tetradecanoylphorbol Acetate co-treated with Calcimycin] affects regulation of p38MAPK cascade], in Mast Cells, Cell Line (PMID 23426871)
- [Tetradecanoylphorbol Acetate co-treated with Calcimycin] affects regulation of p38MAPK cascade, in Mast Cells, Cell Line (PMID 23426871)
- Calcimycin affects response to heat, in Cell Line, Tumor (PMID 8663271)
- Calcimycin affects response to stress, in Skin, Cell Line, Tumor (PMID 3667605)
- Oils, Volatile inhibits the reaction [[Calcimycin co-treated with Tetradecanoylphorbol Acetate] results in increased T cell activation], in Jurkat Cells (PMID 23941771)
- Plant Oils inhibits the reaction [[Tetradecanoylphorbol Acetate co-treated with Calcimycin] results in increased T cell activation], in Jurkat Cells (PMID 23941771)
- [Tetradecanoylphorbol Acetate co-treated with Calcimycin] results in increased T cell activation, in Jurkat Cells (PMID 23941771)
- Calcimycin results in increased vasodilation, in Mammary Arteries (PMID 9131289)
- Papaverine inhibits the reaction [Calcimycin results in increased vasodilation], in Mammary Arteries (PMID 9131289)
